Gspt1 (MGI:MGI:1316728)
Organism: Mus musculus
Type: Gene Ontology causal activity model

Annotated activities:
- Gspt1 acts causally upstream of or within protein methylation [PMID 18539146]